MNXR170098: 2-lysophosphatidate phosphatase

Reaction: 1-hexadecanoyl-sn-glycerol + phosphate = 1-hexadecanoyl-sn-glycero-3-phosphate + H2O
Mass and charge balanced.
Compounds:
- 1-hexadecanoyl-sn-glycerol (MNXM1107665; chebi:75542), C19H38O4, charge 0, SMILES CCCCCCCCCCCCCCCC(=O)OC[C@@H](O)CO
- phosphate (MNXM9; chebi:43474), HO4P, charge -2, SMILES [H]OP(=O)([O-])[O-]
- 1-hexadecanoyl-sn-glycero-3-phosphate (MNXM732965; chebi:57518), C19H37O7P, charge -2, SMILES CCCCCCCCCCCCCCCC(=O)OC[C@@H](O)COP(=O)([O-])[O-]
- H2O (WATER; mnx:WATER), H2O, charge 0, SMILES [H]O[H]
EC numbers: 3.1.3.106 (2-lysophosphatidate phosphatase); 3.1.3.76 (lipid-phosphate phosphatase)

The same reaction in each source database:
- MetaCyc RXN-19710: 1-palmitoyl-sn-glycerol 3-phosphate + H2O => 1-palmitoyl-sn-glycerol + phosphate
- Rhea 53604: 1-hexadecanoyl-sn-glycero-3-phosphate + H2O = 1-hexadecanoyl-sn-glycerol + phosphate
- SABIO-RK 15867: H2O + 1-Palmitoylglycerol 3-phosphate = Phosphate + 1-Hexadecanoyl-sn-glycerol
- ModelSEED rxn42229: H2O + 1-Palmitoylglycerol 3-phosphate = Phosphate + 1-hexadecanoyl-sn-glycerol
